Pathway figure: Petri Net modelling approach for analysing the behaviour of  Wnt/    ‐catenin  and  Wnt/  Ca2+  signalling pathways in arrhythmogenic right ventricular cardiomyopathy
Paper: Petri Net modelling approach for analysing the behaviour of  Wnt/    ‐catenin  and  Wnt/  Ca2+  signalling pathways in arrhythmogenic right ventricular cardiomyopathy. Nazia Azim, et al. IET Syst Biol. 2020 Dec;14(6):350-367. PMC8687399, F6
Text mining of the figure suggests these Homo sapiens genes: MIR28, APC, NLK, LRP6, LRP5, CTNNB1

Caption: Wnt/ ‐catenin signalling pathway shows positive regulation through a positive feedback loop among Wnt, Dvl, ‐catenin, Tcf/lef and Bcl2. While GSK3 and Ck1 negatively regulates ‐catenin in the pathway
